MNXR164562: reaction in the MetaNetX namespace

Reaction: 2-hydroxy-2-(1H-indol-3-yl)acetonitrile (MNXM1100702) + an oxidized flavin (MNXM729100) + 2 H2O (WATER) = (E)-(indol-3-yl)acetaldehyde oxime (MNXM1364301) + a reduced flavin (MNXM728238) + O2 (MNXM735438)
Not balanced or not checked.
EC numbers: 1.14.14.M40

The same reaction in each source database:
- MetaCyc RXN-20041: (E)-(indol-3-yl)acetaldehyde oxime + dioxygen + a reduced [NADPH-hemoprotein reductase] => 2-hydroxy-2-(1H-indol-3-yl)acetonitrile + 2 H2O + an oxidized [NADPH-hemoprotein reductase]
